Organism: Thermomicrobium roseum (strain ATCC 27502 / DSM 5159 / P-2)

Sub-pathway: dUMP from dCTP (dUTP route)
Step 1 of 2: dCTP deaminase, gene dcd (trd_0546), UniProt B9KYK0, EC 3.5.4.13
  dCTP + H2O + H(+) = dUTP + NH4(+) [RHEA:22680]
  Evidence for the pathway: by sequence model

Pathway: dUMP biosynthesis (pyrimidine metabolism) in Thermomicrobium roseum (strain ATCC 27502 / DSM 5159 / P-2).
